MNXR167708: reaction in the MetaNetX namespace

Reaction: NADH + 20-oxo-(5Z,8Z,11Z,14Z)-eicosatetraenoate + H(+) = 20-hydroxy-(5Z,8Z,11Z,14Z)-eicosatetraenoate + NAD(+)
Mass and charge balanced.
Compounds:
- NADH (MNXM10; chebi:57945), C21H27N7O14P2, charge -2, SMILES NC(=O)C1=CN([C@@H]2O[C@H](COP(=O)([O-])OP(=O)([O-])OC[C@H]3O[C@@H](N4C=NC5=C4N=CN=C5N)[C@H](O)[C@@H]3O)[C@@H](O)[C@H]2O)C=CC1
- 20-oxo-(5Z,8Z,11Z,14Z)-eicosatetraenoate (MNXM145653; chebi:76645), C20H29O3, charge -1, SMILES O=CCCCC/C=C\C/C=C\C/C=C\C/C=C\CCCC(=O)[O-]
- H(+) (MNXM1; mnx:PROTON), H, charge 1, SMILES [H+]
- 20-hydroxy-(5Z,8Z,11Z,14Z)-eicosatetraenoate (MNXM732711; chebi:76624), C20H31O3, charge -1, SMILES O=C([O-])CCC/C=C\C/C=C\C/C=C\C/C=C\CCCCCO
- NAD(+) (MNXM8; chebi:57540), C21H26N7O14P2, charge -1, SMILES NC(=O)C1=CC=C[N+]([C@@H]2O[C@H](COP(=O)([O-])OP(=O)([O-])OC[C@H]3O[C@@H](N4C=NC5=C4N=CN=C5N)[C@H](O)[C@@H]3O)[C@@H](O)[C@H]2O)=C1

The same reaction in each source database:
- Rhea 39799: 20-hydroxy-(5Z,8Z,11Z,14Z)-eicosatetraenoate + NAD(+) = 20-oxo-(5Z,8Z,11Z,14Z)-eicosatetraenoate + NADH + H(+)
